Curated chemical-gene interactions, Comparative Toxicogenomics Database (part 1 of 2)
Organism: Rattus norvegicus

The compound results in increased expression of mRNA:
- Abcb1b, Abcc1, Ccl3, Cxcl6, Fabp5, Hmox1, Hspd1, Il2, Prdx2, Prkca, Prkcg, Ptger2, Slc22a1, Slc30a1, Tnf, Tnfrsf1a (PMID 12730625)
- Actb, Atp1b3, Dnaja2, Mgat5, RT1-Bb, Timm23 (PMID 22688007)
- Gsta2, Gstp1, Mt1a (PMID 12167210)
- Havcr1 (PMID 17934191)
- Lcn2 (PMID 25145654)
- Mt1a (PMID 17018868)
- Mt2 (PMID 2771874)
- Mt3 (PMID 9587011)
- Ngf (PMID 7781173)
- Sod1 (PMID 23578882)

The compound results in decreased expression of mRNA:
- Pias4, Rara, Slc2a4, Spink1, Tap1, Timm13, Tnfaip8, Wdr12 (PMID 22688007)
- Chat, Ngf, Ngfr (PMID 7781173)
- Jun, Nr4a1, Pik3r1 (PMID 12730625)

The compound results in increased expression of protein:
- Abcc1, Tnfrsf1a, Tradd (PMID 12730625)
- Bax, Casp3, Casp9 (PMID 21186712)
- Gstp1 (PMID 12167210)
- Havcr1 (PMID 17934191)
- Mt1a (PMID 17018868)
- Slc22a19 (PMID 32909846)

The compound results in decreased activity of protein:
- Arg1, Arg2 (PMID 11916150)
- Cat (PMID 20143455)
- Cyp7a1 (PMID 1175606)
- Txnrd2 (PMID 17157198)

The compound results in increased activity of protein:
- Itgb1 (PMID 10820171)
- Tat (PMID 16307467)

The compound results in decreased expression of protein:
- Bcl2 (PMID 21186712)

The compound affects the expression of mRNA:
- Hspa5 (PMID 15111246)

Interactions in context:
- ABCC2 gene mutant form affects the susceptibility to the compound (PMID 25145654)
- ABCC2 protein affects the transport of the compound (PMID 23059061)
- ABCC2 protein results in increased export of the compound (PMID 25145654)
- EPO protein promotes the reaction [the compound results in increased expression of and affects the localization of ABCC2 protein] (PMID 32909846)
- the compound results in increased expression of and affects the localization of ABCC2 protein (PMID 32909846)
- [Aluminum co-treated with Lead co-treated with the compound co-treated with Manganese co-treated with Selenium co-treated with Zinc] results in increased activity of ACHE protein (PMID 37415728)
- [Aluminum co-treated with Lead co-treated with the compound co-treated with Manganese co-treated with Selenium] results in increased activity of ACHE protein (PMID 37415728)
- [Aluminum co-treated with Lead co-treated with the compound co-treated with Manganese] results in increased activity of ACHE protein (PMID 37415728)
- [Mercuric Chloride results in increased abundance of the compound] which results in increased expression of AKR7A3 mRNA (PMID 29298499)
- [Mercuric Chloride results in increased abundance of the compound] which results in increased expression of AKR7A3 protein (PMID 29298499)
- [Lead co-treated with Cadmium co-treated with the compound co-treated with Arsenic] results in decreased expression of ALB protein (PMID 37676925)
- [Selenium co-treated with Zinc] inhibits the reaction [[Lead co-treated with Cadmium co-treated with the compound co-treated with Arsenic] results in decreased expression of ALB protein] (PMID 37676925)
- Selenium inhibits the reaction [[Lead co-treated with Cadmium co-treated with the compound co-treated with Arsenic] results in decreased expression of ALB protein] (PMID 37676925)
- [Zinc co-treated with Copper co-treated with Manganese co-treated with Potassium Dichromate co-treated with Nickel co-treated with Cadmium co-treated with Lead co-treated with the compound] affects the expression of ALB protein (PMID 30090589)
- Zinc inhibits the reaction [[Lead co-treated with Cadmium co-treated with the compound co-treated with Arsenic] results in decreased expression of ALB protein] (PMID 37676925)
- the compound inhibits the reaction [AQP1 protein results in increased transport of Water] (PMID 21259319)
- the compound affects the reaction [AQP8 protein affects the transport of Water] (PMID 18059526)
- the compound inhibits the reaction [AQP9 protein results in increased transport of Water] (PMID 21259319)
- [Aluminum co-treated with Lead co-treated with the compound co-treated with Manganese] results in increased expression of CASP3 protein (PMID 37415728)
- [Lead co-treated with Cadmium co-treated with the compound co-treated with Arsenic] results in increased expression of CASP3 protein (PMID 37676925)
- [Selenium co-treated with Zinc] inhibits the reaction [[Lead co-treated with Cadmium co-treated with the compound co-treated with Arsenic] results in increased expression of CASP3 protein] (PMID 37676925)
- Selenium inhibits the reaction [[Lead co-treated with Cadmium co-treated with the compound co-treated with Arsenic] results in increased expression of CASP3 protein] (PMID 37676925)
- Zinc inhibits the reaction [[Lead co-treated with Cadmium co-treated with the compound co-treated with Arsenic] results in increased expression of CASP3 protein] (PMID 37676925)
- [Aluminum co-treated with Lead co-treated with the compound co-treated with Manganese co-treated with Selenium] results in decreased activity of CAT protein (PMID 37415728)
- [Aluminum co-treated with Lead co-treated with the compound co-treated with Manganese co-treated with Zinc] results in decreased activity of CAT protein (PMID 37415728)
- [Aluminum co-treated with Lead co-treated with the compound co-treated with Manganese] results in decreased activity of CAT protein (PMID 37415728)
- [Arsenic co-treated with Cadmium co-treated with Lead co-treated with the compound co-treated with Chromium co-treated with Nickel co-treated with Manganese co-treated with Iron] results in decreased activity of CAT protein (PMID 17176674)
- [Lead co-treated with Cadmium co-treated with the compound co-treated with Arsenic] results in decreased expression of CAT protein (PMID 37676925)
- Selenium affects the reaction [the compound results in decreased activity of CAT protein] (PMID 20143455)
- [Selenium co-treated with Zinc] inhibits the reaction [[Lead co-treated with Cadmium co-treated with the compound co-treated with Arsenic] results in decreased expression of CAT protein] (PMID 37676925)
- Selenium inhibits the reaction [[Lead co-treated with Cadmium co-treated with the compound co-treated with Arsenic] results in decreased expression of CAT protein] (PMID 37676925)
- Zinc inhibits the reaction [[Lead co-treated with Cadmium co-treated with the compound co-treated with Arsenic] results in decreased expression of CAT protein] (PMID 37676925)
- the compound inhibits the reaction [3-N-methylspiperone binds to DRD3 protein] (PMID 10215675)
- the compound inhibits the reaction [3-N-methylspiperone binds to DRD4 protein] (PMID 10215675)
- EPO protein affects the reaction [the compound affects the localization of SLC22A8 protein] (PMID 32909846)
- EPO protein inhibits the reaction [the compound results in increased expression of SLC22A19 protein] (PMID 32909846)
- EPO protein promotes the reaction [the compound results in increased expression of and affects the localization of SLC22A6 protein] (PMID 32909846)
- EPO protein promotes the reaction [the compound results in increased expression of SLC22A8 protein] (PMID 32909846)
- the compound promotes the reaction [HSPA5 protein binds to FOS enhancer] (PMID 15111246)
- Curcumin promotes the reaction [[Mercuric Chloride results in increased abundance of the compound] which results in increased expression of GCLC mRNA] (PMID 27837179)
- Curcumin promotes the reaction [[Mercuric Chloride results in increased abundance of the compound] which results in increased expression of GCLC protein] (PMID 27837179)
- [Mercuric Chloride results in increased abundance of the compound] which results in increased expression of GCLC mRNA (PMID 27837179)
- [Mercuric Chloride results in increased abundance of the compound] which results in increased expression of GCLC protein (PMID 27837179)
- [Zinc co-treated with Copper co-treated with Manganese co-treated with Potassium Dichromate co-treated with Nickel co-treated with Cadmium co-treated with Lead co-treated with the compound] affects the expression of GGT1 protein (PMID 30090589)
- [Lead co-treated with Cadmium co-treated with the compound co-treated with Arsenic] results in increased expression of GPT protein (PMID 37676925)
- [Selenium co-treated with Zinc] inhibits the reaction [[Lead co-treated with Cadmium co-treated with the compound co-treated with Arsenic] results in increased expression of GPT protein] (PMID 37676925)
- Selenium inhibits the reaction [[Lead co-treated with Cadmium co-treated with the compound co-treated with Arsenic] results in increased expression of GPT protein] (PMID 37676925)
- Zinc inhibits the reaction [[Lead co-treated with Cadmium co-treated with the compound co-treated with Arsenic] results in increased expression of GPT protein] (PMID 37676925)
- [Arsenic co-treated with Cadmium co-treated with Lead co-treated with the compound co-treated with Chromium co-treated with Nickel co-treated with Manganese co-treated with Iron] results in decreased activity of GSR protein (PMID 17176674)
- [Mercuric Chloride results in increased abundance of the compound] which results in increased expression of GSTP1 mRNA (PMID 29298499)
- [Mercuric Chloride results in increased abundance of the compound] which results in increased expression of GSTP1 protein (PMID 29298499)
- Curcumin promotes the reaction [[Mercuric Chloride results in increased abundance of the compound] which results in increased expression of HMOX1 mRNA] (PMID 27837179)
- Curcumin promotes the reaction [[Mercuric Chloride results in increased abundance of the compound] which results in increased expression of HMOX1 protein] (PMID 27837179)
- [Mercuric Chloride results in increased abundance of the compound] which results in increased expression of HMOX1 mRNA (PMID 27837179)
- [Mercuric Chloride results in increased abundance of the compound] which results in increased expression of HMOX1 protein (PMID 27837179)
- the compound promotes the reaction [HSPA5 protein binds to HRAS enhancer] (PMID 15111246)
- the compound results in increased expression of and results in increased activity of HSPA5 protein (PMID 15111246)
- [Aluminum co-treated with Lead co-treated with the compound co-treated with Manganese] results in increased expression of IL6 protein (PMID 37415728)
- [Lead co-treated with Cadmium co-treated with the compound co-treated with Arsenic] results in increased expression of IL6 protein (PMID 37676925)
- [Selenium co-treated with Zinc] inhibits the reaction [[Lead co-treated with Cadmium co-treated with the compound co-treated with Arsenic] results in increased expression of IL6 protein] (PMID 37676925)
- Selenium inhibits the reaction [[Lead co-treated with Cadmium co-treated with the compound co-treated with Arsenic] results in increased expression of IL6 protein] (PMID 37676925)
- Zinc inhibits the reaction [[Lead co-treated with Cadmium co-treated with the compound co-treated with Arsenic] results in increased expression of IL6 protein] (PMID 37676925)
- [Aluminum co-treated with Lead co-treated with the compound co-treated with Manganese co-treated with Selenium] results in decreased expression of NFE2L2 protein (PMID 37415728)
- [Aluminum co-treated with Lead co-treated with the compound co-treated with Manganese co-treated with Zinc] results in decreased expression of NFE2L2 protein (PMID 37415728)
- [Aluminum co-treated with Lead co-treated with the compound co-treated with Manganese] results in decreased expression of NFE2L2 protein (PMID 37415728)
- Curcumin promotes the reaction [[Mercuric Chloride results in increased abundance of the compound] which results in increased expression of NFE2L2 mRNA] (PMID 27837179)
- Curcumin promotes the reaction [[Mercuric Chloride results in increased abundance of the compound] which results in increased expression of NFE2L2 protein] (PMID 27837179)
- [Mercuric Chloride results in increased abundance of the compound] which results in increased expression of NFE2L2 mRNA (PMID 27837179)
- [Mercuric Chloride results in increased abundance of the compound] which results in increased expression of NFE2L2 protein (PMID 27837179)
- [Aluminum co-treated with Lead co-treated with the compound co-treated with Manganese co-treated with Zinc] results in decreased expression of NFKB1 protein (PMID 37415728)
- [Aluminum co-treated with Lead co-treated with the compound co-treated with Manganese] results in decreased expression of NFKB1 protein (PMID 37415728)
- the compound inhibits the reaction [Lipopolysaccharides results in increased activity of [RELA protein binds to NFKB1 protein]] (PMID 15282405)
- the compound inhibits the reaction [TNF protein results in increased activity of [RELA protein binds to NFKB1 protein]] (PMID 15282405)
- the compound inhibits the reaction [enkephalin, Ser(2), Leu(5), Thr(6)- binds to OPRD1 protein] (PMID 2162496)
- the compound inhibits the reaction [Ethylketocyclazocine binds to OPRK1 protein] (PMID 2162496)
- the compound inhibits the reaction [Enkephalin, Ala(2)-MePhe(4)-Gly(5)- binds to OPRM1 protein] (PMID 2162496)
- the compound promotes the reaction [Adenosine Triphosphate results in increased activity of P2RX2 protein] (PMID 19793987)
- methyl methanethiosulfonate inhibits the reaction [the compound promotes the reaction [Adenosine Triphosphate results in increased activity of P2RX2 protein]] (PMID 19793987)
- [the compound co-treated with Copper] inhibits the reaction [Adenosine Triphosphate results in increased activity of P2RX4 protein] (PMID 15629187)
- the compound inhibits the reaction [Adenosine Triphosphate results in increased activity of P2RX4 protein] (PMID 10737610, 15629187, 19793987)
- SLC12A2 protein mutant form affects the transport of the compound (PMID 12556450)
- the compound results in increased expression of and affects the localization of SLC22A6 protein (PMID 32909846)
- the compound results in increased expression of and affects the localization of SLC22A8 protein (PMID 32909846)
- [the compound co-treated with Hydrogen Peroxide] results in increased expression of SOD1 mRNA (PMID 23578882)
- the compound inhibits the reaction [Dexamethasone results in increased activity of TAT protein] (PMID 16307467)
- [Aluminum co-treated with Lead co-treated with the compound co-treated with Manganese] results in increased expression of TNF protein (PMID 37415728)
- [Lead co-treated with Cadmium co-treated with the compound co-treated with Arsenic] results in increased expression of TNF protein (PMID 37676925)
- [Selenium co-treated with Zinc] inhibits the reaction [[Lead co-treated with Cadmium co-treated with the compound co-treated with Arsenic] results in increased expression of TNF protein] (PMID 37676925)
- Selenium inhibits the reaction [[Lead co-treated with Cadmium co-treated with the compound co-treated with Arsenic] results in increased expression of TNF protein] (PMID 37676925)
- Zinc inhibits the reaction [[Lead co-treated with Cadmium co-treated with the compound co-treated with Arsenic] results in increased expression of TNF protein] (PMID 37676925)
- [Cadmium co-treated with Lead co-treated with Arsenic co-treated with the compound co-treated with Chromium co-treated with Nickel] affects the expression of TSHB protein (PMID 38797200)

Effects on cell and tissue processes:
- the compound results in increased alkaline phosphatase activity, in Urine (PMID 32909846)
- the compound results in increased apoptotic process, in Kidney Tubules, Proximal, Cells (PMID 24212999)
- [Zinc co-treated with Copper co-treated with Manganese co-treated with Potassium Dichromate co-treated with Nickel co-treated with Cadmium co-treated with Lead co-treated with the compound] affects bile acid metabolic process, in Liver (PMID 30090589)
- [[Zinc co-treated with Copper co-treated with Manganese co-treated with Potassium Dichromate co-treated with Nickel co-treated with Cadmium co-treated with Lead co-treated with the compound] affects bile acid metabolic process] which results in increased abundance of Bile Acids and Salts, in Liver (PMID 30090589)
- Hydrogen Peroxide promotes the reaction [the compound affects cell death], in Liver, Cell Line, Tumor (PMID 23578882)
- the compound affects cell death, in Liver, Cell Line, Tumor (PMID 23578882)
- [Mercuric Chloride results in increased abundance of the compound] which results in decreased cellular metabolic process, in Kidney Tubules, Proximal, Epithelial Cells, Cell Line (PMID 29298499)

Compound: Mercury (MeSH D008628)
